formate dehydrogenase (cytochrome-c-553)
EC 1.17.2.3
Class: Oxidoreductases > Acting on CH or CH2 groups > With a cytochrome as acceptor
Systematic name: formate:ferricytochrome-c-553 oxidoreductase

Reaction
* formate + 2 ferricytochrome c-553 = CO2 + 2 ferrocytochrome c-553 + H+

Reactions in KEGG
* Formate + 2 Ferricytochrome c-553 <=> CO2 + 2 Ferrocytochrome c-553 + H+ (R03215)

Substrates
* formate; ferricytochrome c-553

Products
* CO2; ferrocytochrome c-553; H+

Comment
* The enzyme has been characterized from the bacterium Desulfovibrio vulgaris. In vitro, yeast cytochrome c, ferricyanide and phenazine methosulfate can act as acceptors.

History
* EC 1.17.2.3 created 1981 as EC 1.2.2.3, transferred 2017 to EC 1.17.2.3

References
* Yagi T. Formate: cytochrome oxidoreductase of Desulfovibrio vulgaris. J Biochem (Tokyo) 66:473-8 (1969) PMID:4982127
* Yagi T. Purification and properties of cytochrome c-553, an electron acceptor for formate dehydrogenase of Desulfovibrio vulgaris, Miyazaki. Biochim Biophys Acta 548:96-105 (1979) PMID:226135
